MNXR158185: Metabolism (Formation/Degradation) of HisArgSer

Reaction: L-histidine (MNXM1107769) + L-serine (MNXM737787) + L-arginine (MNXM739527) = Histidyl-Arginyl-Serine (MNXM744735) + 2 H2O (WATER)
Mass and charge balanced.
Compounds:
- L-histidine (MNXM1107769; chebi:57595), C6H9N3O2, charge 0, SMILES [NH3+][C@@H](CC1=CNC=N1)C(=O)[O-]
- L-serine (MNXM737787; chebi:33384), C3H7NO3, charge 0, SMILES [NH3+][C@@H](CO)C(=O)[O-]
- L-arginine (MNXM739527; chebi:32682), C6H15N4O2, charge 1, SMILES NC(=[NH2+])NCCC[C@H]([NH3+])C(=O)[O-]
- Histidyl-Arginyl-Serine (MNXM744735; biggM:hisargser), C15H27N8O5, charge 1, SMILES NC(=[NH2+])NCCC[C@H](NC(=O)[C@H](N)CC1=CNC=N1)C(=O)N[C@H](CO)C(=O)O
- H2O (WATER; mnx:WATER), H2O, charge 0, SMILES [H]O[H]

The same reaction in each source database:
- BiGG HISARGSERr (Metabolism (Formation/Degradation) of HisArgSer): L-Arginine + L-Histidine + L-Serine = 2 H2O H2O + Histidyl-Arginyl-Serine
- VMH HISARGSERr: 2 Water + Histidyl-Arginyl-Serine => L-serine + L-arginine + L-histidine
